# RPS13
Organism: Homo sapiens
Identifier: P62277
Protein name: Small ribosomal subunit protein uS15

Regulation collected from pathway and interaction resources:
- MAP3K1 (Mitogen-activated protein kinase kinase kinase 1) acts on RPS13 [NetPath, PhosphoPoint, SPIKE, Wang; PMID 14743216, 17145710]
- MAP3K14 (Mitogen-activated protein kinase kinase kinase 14) acts on RPS13 [HPRD, NetPath, PhosphoPoint, SPIKE, Wang; PMID 14743216, 17145710]
- Signalling regulators without a cited paper, each activates RPS13: EIF1, EIF1AX, EIF2S2, EIF5, EIF5B, EIF6, RPS6KB1 [Wang]
- MYC (Myc proto-oncogene protein) induces transcription of RPS13 [RegNetwork, TFactS, TRED, DoRothEA confidence D; PMID 11085504, 12808131]
- NR1I2 (Nuclear receptor subfamily 1 group I member 2) induces transcription of RPS13 [HTRI, HTRIdb, DoRothEA confidence D; PMID 19129222]
- Binding partners, no direction known: NFKB2 [HPRD, NetPath, SPIKE, Wang; PMID 14743216, 17145710]; PDCD4 [HPRD, Lit-BM-17, SPIKE; PMID 12054647, 16189514]; RPL11 [HINT, Wang; PMID 33961781, 35271311]; RPL19 [HINT, Wang; PMID 31160784, 32268098, 33961781]; RPL30 [HINT, Wang; PMID 23636399, 25901680, 25957688, 27665925, 29143818, 31080011, 31160784, 32268098, 32680882, 32687489, 33009412, 33961781, 36259929, 37020024, 37992713, 38227611]; RPS11 [HINT, Wang; PMID 23636399, 25901680, 25957688, 26155016, 27665925, 28723557, 28732596, 29143818, 29401259, 29875412, 31080011, 31160784, 32268098, 32680882, 32687489, 32744497, 32883864, 32908316, 32995777, 33009412, 33208940, 33908345, 34516797, 35271311, 35489072, 36259929, 36321656, 36951107, 37020024, 37733586, 37802027, 37992713, 38227611, 38287194, 38641729]; RPS15A [HINT, Wang; PMID 23636399, 25901680, 25957688, 26155016, 27665925, 28723557, 28732596, 29143818, 29401259, 29875412, 31080011, 31160784, 32268098, 32680882, 32687489, 32744497, 32883864, 32908316, 32995777, 33009412, 33208940, 33289941, 33908345, 34516797, 35489072, 35732735, 36259929, 36321656, 36951107, 37020024, 37733586, 37802027, 37992713, 38227611, 38287194, 38641729]; RPS16 [HINT, Wang; PMID 33961781, 35271311]; RPS19 [HINT, Wang; PMID 20951136, 33961781]; RPS27 [HINT, Wang; PMID 23636399, 25901680, 25957688, 26155016, 27665925, 28723557, 28732596, 29143818, 29401259, 29875412, 31080011, 31160784, 32268098, 32680882, 32687489, 32744497, 32883864, 32908316, 32995777, 33009412, 33208940, 33289941, 33908345, 34516797, 35489072, 35732735, 36259929, 36321656, 36951107, 37020024, 37733586, 37802027, 37992713, 38227611, 38287194, 38641729]; RPS7 [HINT, Wang; PMID 23636399, 25901680, 25957688, 26155016, 27665925, 28723557, 28732596, 29143818, 29401259, 29875412, 31080011, 31160784, 32268098, 32680882, 32687489, 32744497, 32883864, 32908316, 32995777, 33009412, 33208940, 33289941, 33908345, 34516797, 35489072, 35732735, 36259929, 36321656, 36951107, 37020024, 37733586, 37802027, 37992713, 38227611, 38287194, 38641729]; RPS8 [HINT, Wang; PMID 20951136, 33961781]

Intercellular roles and location: ecm, intracellular
NetPath pathways: Tumor necrosis factor (TNF) alpha